EC 4.2.1.68, L-fuconate dehydratase (SABIO-RK enzyme)
Other names: L-fuconate hydro-lyase (2-dehydro-3-deoxy-L-fuconate-forming); L-fuconate hydro-lyase
Class: Lyases > Carbon-oxygen lyases > Hydro-lyases

Reactions measured:
- D-Altronate <-> H2O + 2-Dehydro-3-deoxy-D-gluconate
- D-Arabinonate <-> H2O + 2-Dehydro-3-deoxy-D-arabinonate
- L-Fuconate <-> H2O + 2-Dehydro-3-deoxy-L-fuconate
- L-Galactonate <-> H2O + 2-Dehydro-3-deoxy-L-galactonate
- L-Talonate <-> H2O + 2-Dehydro-3-deoxy-L-talonate
- D-Ribonate <-> H2O + 2-Dehydro-3-deoxy-D-ribonate